MNXR121235: reaction in the MetaNetX namespace

Reaction: an N-terminal 3-sulfino-L-alanyl-[protein] (MNXM163741) + H2O2 (MNXM732620) = an N-terminal 3-sulfo-L-alanyl-[protein] (MNXM164546) + H2O (WATER)
Not balanced or not checked.
Compounds:
- an N-terminal 3-sulfino-L-alanyl-[protein] (MNXM163741; metacycM:N-terminal-L-cysteine-sulfinate), C3H7NO3S*, charge 1, SMILES [*]C(=O)[C@@H]([NH3+])CS(=O)O
- H2O2 (MNXM732620; chebi:16240), H2O2, charge 0, SMILES [H]OO[H]
- an N-terminal 3-sulfo-L-alanyl-[protein] (MNXM164546; metacycM:N-terminal-L-cysteine-sulfonate), C3H6NO4S*, charge 0, SMILES [*]C(=O)[C@@H]([NH3+])CS(=O)(=O)[O-]
- H2O (WATER; mnx:WATER), H2O, charge 0, SMILES [H]O[H]

The same reaction in each source database:
- MetaCyc RXN-17883: an N-terminal 3-sulfino-L-alanyl-[protein] + hydrogen peroxide => an N-terminal 3-sulfo-L-alanyl-[protein] + H2O + H+
- ModelSEED rxn42397: H2O2 + N-terminal-L-cysteine-sulfinate = H2O + N-terminal-L-cysteine-sulfonate
